Protoporphyrin-IX biosynthesis in Chlorobaculum parvum (strain DSM 263 / NCIMB 8327) (Chlorobium vibrioforme subsp. thiosulfatophilum)

Class: Porphyrin-containing compound metabolism

Sub-pathway: 5-aminolevulinate from L-glutamyl-tRNA(Glu)
Step 1 of 2: Glutamyl-tRNA reductase, gene hemA (Cpar_0738), UniProt P28462, EC 1.2.1.70
  (S)-4-amino-5-oxopentanoate + tRNA(Glu) + NADP(+) = L-glutamyl-tRNA(Glu) + NADPH + H(+) [RHEA:12344]
Step 2 of 2: Glutamate-1-semialdehyde 2,1-aminomutase, gene hemL (Cpar_0149), UniProt B3QRD2, EC 5.4.3.8
  (S)-4-amino-5-oxopentanoate = 5-aminolevulinate [RHEA:14265]
  Cofactors: pyridoxal 5'-phosphate
  Location: Cytoplasm
  Evidence for the pathway: by sequence model

Sub-pathway: coproporphyrinogen-III from 5-aminolevulinate
Step 1 of 4: Delta-aminolevulinic acid dehydratase, gene hemB (Cpar_0732), UniProt Q59334, EC 4.2.1.24
  2 5-aminolevulinate = porphobilinogen + 2 H2O + H(+) [RHEA:24064]
  Regulation: Stimulated by magnesium, inhibited by zinc.
  Function: Catalyzes an early step in the biosynthesis of tetrapyrroles. Binds two molecules of 5-aminolevulinate per subunit, each at a distinct site, and catalyzes their condensation to form porphobilinogen.
Step 2 of 4: Porphobilinogen deaminase, gene hemC (Cpar_0737), UniProt P28464, EC 2.5.1.61
  4 porphobilinogen + H2O = hydroxymethylbilane + 4 NH4(+) [RHEA:13185]
  Cofactors: dipyrromethane
Step 3 of 4: Uroporphyrinogen-III synthase, gene hemD (Cpar_0736), UniProt Q59335, EC 4.2.1.75
  hydroxymethylbilane = uroporphyrinogen III + H2O [RHEA:18965]
Step 4 of 4: Uroporphyrinogen decarboxylase, gene hemE (Cpar_1915), UniProt B3QL69, EC 4.1.1.37
  uroporphyrinogen III + 4 H(+) = coproporphyrinogen III + 4 CO2 [RHEA:19865]
  Location: Cytoplasm
  Evidence for the pathway: by sequence model
